Organism: Rattus norvegicus

Ligands in cell-cell communication lists:
Edn1 (Endothelin-1): listed by ConnectomeDB2025; PMID 10770212, 7647976, 9082970
Edn2 (Endothelin-2): listed by ConnectomeDB2025; PMID 9082970
Edn3 (Endothelin-3): listed by ConnectomeDB2025; inferred from the human pair; PMID 11982704

Receptor: Ednra
Protein name: Endothelin-1 receptor